TBL1X (Homo sapiens): relations recorded in Comparative Toxicogenomics Database
This database curates links between chemicals and genes. Its gene-to-gene pairs are inferred by rule, often only because both genes are linked to the same chemical, so the cited papers may not show a direct effect.

TBL1X has its expression controlled by NOG [PMID 27188386].
TBL1X is affected by 4-\{[(5,5,8,8-tetramethyl-5,6,7,8-tetrahydronaphthalen-2-yl)carbonyl]amino\}benzoic acid [PMID 16982809]; AM-251 [PMID 16500647]; Aflatoxin B2 alpha [PMID 30157460]; Arsenic Trioxide [PMID 20458559]; Enterolactone [PMID 19167446]; N(alpha)-methyl-L-tryptophan [PMID 31054353]; Rosiglitazone [PMID 16982809]; Selenium [PMID 19244175]; Vitamin E [PMID 19244175]; acetylsalicylic acid [PMID 15928584]; aflatoxin B1 [PMID 20106945, 30157460]; all-trans-retinoic acid [PMID 21934132, 33167477]; aristolochic acid A [PMID 33212167]; benzo[a]pyrene [PMID 19770486, 20106945, 21632981, 22316170, 26238291, 27901495 and 1 more]; benzo[a]pyrene diol epoxide I [PMID 19150397, 20018196, 26238291]; bisphenol A [PMID 31601247]; bortezomib [PMID 20977926]; caffeine [PMID 35688186]; cisplatin [PMID 19561079, 27594783]; cobalt dichloride [PMID 19320972]; coumestrol [PMID 19167446]; cyclosporin A [PMID 20106945]; dicrotophos [PMID 28302478]; dorsomorphin [PMID 27188386]; doxorubicin [PMID 29803840].
TBL1X is affected by formaldehyde [PMID 23649840]; fulvestrant [PMID 31601247]; ivermectin [PMID 32959892]; methyl methanesulfonate [PMID 23649840]; paracetamol [PMID 21420995, 29067470, 33387578]; perfluorononanoic acid [PMID 32588087]; rigosertib [PMID 22351695]; silicon dioxide [PMID 25351596]; sunitinib [PMID 31533062]; temozolomide [PMID 31758290]; thimerosal [PMID 27188386]; trichostatin A [PMID 26272509, 27188386]; tunicamycin [PMID 29453283]; valproic acid [PMID 24935251, 26272509, 28001369, 29154799]; vorinostat [PMID 27188386].